Organism: Homo sapiens
Source: miRTarBase
Content: experimentally tested microRNA to target interactions; genes are those of the organism named

Weak evidence from HITS-CLIP, PMID 23313552 (3):
- LRRC3C (leucine rich repeat containing 3C)
- MAPKAPK5 (MAPK activated protein kinase 5)
- MCFD2 (multiple coagulation factor deficiency 2, ER cargo receptor complex subunit)

Weak evidence from HITS-CLIP, PMID 23824327 (2):
- NACC2 (NACC family member 2)
- SLC30A3 (solute carrier family 30 member 3)

Weak evidence from PAR-CLIP, PMID 20371350 (2):
- PHAX (phosphorylated adaptor for RNA export)
- ZNF282 (zinc finger protein 282)

Weak evidence from PAR-CLIP, PMID 21572407 (2):
- LURAP1L (leucine rich adaptor protein 1 like)
- OTUD7B (OTU deubiquitinase 7B)

Weak evidence from PAR-CLIP, PMID 23446348 (2):
- TARDBP (TAR DNA binding protein)
- PAK2 (p21 (RAC1) activated kinase 2)

Weak evidence from PAR-CLIP, PMID 23592263 (8):
- ACTR1A (actin related protein 1A)
- GNL3L (G protein nucleolar 3 like)
- GP5 (glycoprotein V platelet)
- MLH1 (mutL homolog 1)
- NMNAT1 (nicotinamide nucleotide adenylyltransferase 1)
- PCBP1 (poly(rC) binding protein 1)
- SOX12 (SRY-box transcription factor 12)
- TOR1B (torsin family 1 member B)

Weak evidence from PAR-CLIP, PMID 26701625 (4):
- PRRC2B (proline rich coiled-coil 2B)
- EHD2 (EH domain containing 2)
- ANKRD52 (ankyrin repeat domain 52)
- NPR1 (natriuretic peptide receptor 1)

Weak evidence from PAR-CLIP, PMID 27292025 (8):
ARMH3, CDK9, DMKN, LETM1, LPP, SDHAF1, ULBP3, UTP11

microRNA: hsa-miR-7846-3p
